Blasche2021 - Metabolic cooperation and spatiotemporal niche partitioning in a kefir microbial community (BioModels MODEL2204300001): Reactions with no subsystem (part 6 of 8)
Organism: a member of a kefir microbial community
1102 reactions and 542 genes.

- Reduced riboflavin + 2 Salmochelin-S2-Fe-III -> 2 Fe2+ + 2 H+ + Riboflavin + 2 Salmochelin-S2 in the cytosol. Salmochelin s2 Fe III reduction and offloading, no gene assigned.
- H2O + Salmochelin-S2 -> Salmochelin-S1 + Salmochelin-SX in the cytosol. Salmochelin s2 hydrolase, no gene assigned.
- H2O + Salmochelin-S1 -> 2,3-dihydroxybenzoylserine + Salmochelin-SX in the cytosol. Salmochelin s1 hydrolase, no gene assigned.
- 2,3-dihydroxybenzoylserine + H2O -> 2,3-Dihydroxybenzoate + L-Serine in the cytosol. 2,3-dihydroxybenzoylserine hydrolase, no gene assigned.
- 2,3-Dihydroxybenzoate + ATP -> (2,3-Dihydroxybenzoyl)adenylate + Diphosphate in the cytosol. 2,3-dihydroxybenzoate adenylate synthase (EC 2.7.7.58), no gene assigned.
- D-Ribulose 5-phosphate <-> D-Xylulose 5-phosphate in the cytosol. Ribulose 5-phosphate 3-epimerase (EC 5.1.3.1), encoded by G_PROKKA_01996.
- ATP + N Ribosylnicotinamide C11H15N2O5 -> ADP + H+ + NMN in the cytosol. Ribosylnicotinamide kinase (EC 2.7.1.22), encoded by G_PROKKA_01306.
- L-Lactate + Menaquinone 8 -> Menaquinol 8 + Pyruvate in the cytosol. L-Lactate dehydrogenase (menaquinone) (EC 1.1.2.3), encoded by G_PROKKA_00758.
- H+ + Menaquinone 8 + NADH -> Menaquinol 8 + NAD+ in the cytosol. NADH dehydrogenase (menaquinone-8 & 0 protons), encoded by G_PROKKA_00021.
- H+ + Menaquinone 8 + NADPH -> Menaquinol 8 + NADP+ in the cytosol. NADPH Quinone Reductase (Menaquinone-8), encoded by G_PROKKA_00021.
- S-Adenosyl-L-methionine + NADPH + L-Tyrosine -> P-Cresol + 5'-Deoxyadenosine + Dehydroglycine + H+ + L-Methionine + NADP+ in the cytosol. Tyrosine lyase (EC 4.1.99.19), encoded by G_PROKKA_01037.
- Isocitrate -> Glyoxylate + Succinate in the cytosol. Isocitrate lyase (EC 4.1.3.1), encoded by G_PROKKA_00533.
- Citrate <-> Cis-Aconitate + H2O in the cytosol. Aconitase (half-reaction A, Citrate hydro-lyase) (EC 4.2.1.3), encoded by G_PROKKA_00324.
- Citrate -> Acetate + Oxaloacetate in the cytosol. Citrate lyase (EC 4.1.3.6), encoded by G_PROKKA_00384.
- NAD+ + Dihydrolipoamide -> H+ + NADH + Lipoamide in the cytosol. Pyruvate dehydrogenase (dihydrolipoamide dehydrogenase) reversible (EC 1.8.1.4), encoded by G_PROKKA_01509.
- H+ + 2 Oxoadipate + Lipoamide -> CO2 + S-Glutaryldihydrolipoamide in the cytosol. 2 Oxoadipatelipoamde 2 oxidoreductase decarboxylating and acceptor succinylating (EC 1.2.4.2), encoded by G_PROKKA_01508.
- CoA + S-Glutaryldihydrolipoamide -> Dihydrolipoamide + Glutaryl-CoA in the cytosol. Glutaryl CoAdihydrolipoamide S succinyltransferase (EC 2.3.1.61), encoded by G_PROKKA_01507.
- FAD + H+ + Glutaryl-CoA -> Crotonoyl-CoA + CO2 + FADH2 in the cytosol. Glutaryl-CoA dehydrogenase (citosol) (EC 1.3.99.7), no gene assigned.
- 2 ATP + L-Glutamine + H2O + Bicarbonate -> 2 ADP + Carbamoyl phosphate + L-Glutamate + 2 H+ + Phosphate in the cytosol. Carbamoyl-phosphate synthase (glutamine-hydrolysing) (EC 6.3.5.5), encoded by G_PROKKA_00592 or G_PROKKA_00595 or (G_PROKKA_00592 and G_PROKKA_00595).
- L-Aspartate + Carbamoyl phosphate -> N-Carbamoyl-L-aspartate + H+ + Phosphate in the cytosol. Aspartate carbamoyltransferase (EC 2.1.3.2), encoded by G_PROKKA_00017.
- (S)-Dihydroorotate + H2O <-> N-Carbamoyl-L-aspartate + H+ in the cytosol. Dihydroorotase (EC 3.5.2.3), encoded by G_PROKKA_00018 or G_PROKKA_00516.
- L-Glutamine + H2O -> L-Glutamate + Ammonium in the cytosol. Glutaminase (EC 6.3.5.5), encoded by G_PROKKA_01730.
- H2O + NAD+ + 5-Oxopentanoate -> 2 H+ + NADH + Glutarate in the cytosol. Glutarate-semialdehyde:NAD+ oxidoreductase (EC 1.2.1.20), encoded by G_PROKKA_00776 or G_PROKKA_00804.
- ATP + CoA + Glutarate -> ADP + Phosphate + Glutaryl-CoA in the cytosol. Glutaryl-CoA synthetase (EC 6.2.1.6), encoded by G_PROKKA_01511.
- L-Malate + NADP+ -> CO2 + NADPH + Pyruvate in the cytosol. Malic enzyme (NADP) (EC 1.1.1.40), encoded by G_PROKKA_00107.
- 5-amino-1-(5-phospho-D-ribosyl)imidazole + ATP + CO2 + H2O -> 5-amino-1-(5-phospho-D-ribosyl)imidazole-4-carboxylate + ADP + 2 H+ + Phosphate in the cytosol. Phosphoribosylaminoimidazole carboxylase  ATP dependent, encoded by G_PROKKA_00584.
- 5-amino-1-(5-phospho-D-ribosyl)imidazole-4-carboxylate <-> 5-phosphoribosyl-5-carboxyaminoimidazole in the cytosol. Phosphoribosylaminoimidazole carboxylase (mutase rxn) (EC 5.4.99.18), encoded by G_PROKKA_00584.
- 5-amino-1-(5-phospho-D-ribosyl)imidazole + CO2 <-> 5-amino-1-(5-phospho-D-ribosyl)imidazole-4-carboxylate + H+ in the cytosol. Phosphoribosylaminoimidazole carboxylase (EC 4.1.1.21), encoded by G_PROKKA_00584 and G_PROKKA_01658.
- 5-amino-1-(5-phospho-D-ribosyl)imidazole-4-carboxylate + L-Aspartate + ATP -> (S)-2-[5-Amino-1-(5-phospho-D-ribosyl)imidazole-4-carboxamido]succinate + ADP + H+ + Phosphate in the cytosol. Phosphoribosylaminoimidazolesuccinocarboxamide synthase (EC 6.3.2.6), encoded by G_PROKKA_00604.
- 5-amino-1-(5-phospho-D-ribosyl)imidazole + ATP + Bicarbonate -> 5-phosphoribosyl-5-carboxyaminoimidazole + ADP + H+ + Phosphate in the cytosol. Phosphoribosylaminoimidazole carboxylase (EC 6.3.4.18), no gene assigned.
- 5-amino-1-(5-phospho-D-ribosyl)imidazole + H2O -> 4-Amino-2-methyl-5-phosphomethylpyrimidine + 2 Formate + 4 H+ in the cytosol. 4-amino-2-methyl-5-phosphomethylpyrimidine synthetase, encoded by G_PROKKA_01119.
- 5-amino-1-(5-phospho-D-ribosyl)imidazole + H2O + NAD+ -> 4-Amino-2-methyl-5-phosphomethylpyrimidine + 2 Formate + 3 H+ + NADH in the cytosol. 4-amino-2-methyl-5-phosphomethylpyrimidine synthetase, encoded by G_PROKKA_01119.
- Adenosine + ATP -> ADP + AMP + H+ in the cytosol. Adenosine kinase (EC 2.7.1.74), encoded by G_PROKKA_01177.
- ADP + Glutaredoxin (reduced) -> DADP + Glutaredoxin (oxidized) + H2O in the cytosol. Ribonucleoside-diphosphate reductase (ADP) (glutaredoxin), encoded by G_PROKKA_00460 or G_PROKKA_01081 or G_PROKKA_01215.
- GDP + Glutaredoxin (reduced) -> DGDP + Glutaredoxin (oxidized) + H2O in the cytosol. Ribonucleoside-diphosphate reductase (GDP) (glutaredoxin), encoded by G_PROKKA_00460 or G_PROKKA_01081 or G_PROKKA_01215.
- Glutaredoxin (reduced) + UDP -> DUDP + Glutaredoxin (oxidized) + H2O in the cytosol. Ribonucleoside-diphosphate reductase (UDP) (glutaredoxin), encoded by G_PROKKA_00460 or G_PROKKA_01081 or G_PROKKA_01215.
- 5,10-Methylenetetrahydrofolate + NADP+ <-> 5,10-Methenyltetrahydrofolate + NADPH in the cytosol. Methylenetetrahydrofolate dehydrogenase (NADP) (EC 1.5.1.5), encoded by G_PROKKA_00468.
- H2O + 5,10-Methenyltetrahydrofolate <-> 10-Formyltetrahydrofolate + H+ in the cytosol. Methenyltetrahydrofolate cyclohydrolase (EC 3.5.4.9), encoded by G_PROKKA_00468.
- 10-Formyltetrahydrofolate + H2O -> Formate + H+ + 5,6,7,8-Tetrahydrofolate in the cytosol. Formyltetrahydrofolate deformylase (EC 3.5.1.10), encoded by G_PROKKA_00508.
- H2O + 5,10-Methenyltetrahydrofolate -> 5-Formyltetrahydrofolate + H+ in the cytosol. Tetrahydrofolate aminomethyltransferase (EC 2.1.2.10), encoded by G_PROKKA_00669.
- 5-Formyltetrahydrofolate + H+ -> H2O + 5,10-Methenyltetrahydrofolate in the cytosol. Aminomethyltransferase (EC 2.1.2.10), encoded by G_PROKKA_01737.
- 5,10-Methylenetetrahydrofolate + NAD+ -> 5,10-Methenyltetrahydrofolate + NADH in the cytosol. Methylenetetrahydrofolate dehydrogenase  NAD (EC 1.5.1.15), encoded by G_PROKKA_00310.
- 2 H+ + 5,10-Methylenetetrahydrofolate + NADPH -> 5-Methyltetrahydrofolate + NADP+ in the cytosol. 5 10 methylenetetrahydrofolatereductase  NADPH (EC 1.5.1.20), encoded by G_PROKKA_00752.
- IscS with bound sulfur + MoaD Protein with bound AMP + NADH -> AMP + IscS sulfur acceptor protein + MoaD Protein with thiocarboxylate + NAD+ in the cytosol. MoaD sulfuration (nadh, assumed), encoded by G_PROKKA_00137 or (G_PROKKA_00137 and G_PROKKA_01366).
- Cyclic pyranopterin monophosphate + Cu2+ + 2 MoaD Protein with thiocarboxylate -> 5 H+ + 2 MoaD Protein with carboxylate + Molybdopterin in the cytosol. Molybdopterin synthase, encoded by G_PROKKA_01365 or (G_PROKKA_01365 and G_PROKKA_01366).
- ATP + H+ + MoaD Protein with carboxylate -> MoaD Protein with bound AMP + Diphosphate in the cytosol. Molybdopterin synthase sulfurylase, encoded by G_PROKKA_00196 or G_PROKKA_00655.
- ATP + H+ + Molybdopterin -> Adenylated molybdopterin + Diphosphate in the cytosol. Molybdopterin adenylyltransferase (EC 2.7.7.75), encoded by G_PROKKA_02106.
- Molybdenum cofactor + Adenylated molybdopterin -> AMP + Bis-molybdenum cofactor + Cu2+ in the cytosol. Bis-molybdenum cofactor synthase, encoded by G_PROKKA_01369.
- Bis-molybdenum cofactor + GTP + H+ -> Bis-molybdopterin mono-guanine dinucleotide + Diphosphate in the cytosol. Bis-molybdopterin guanine dinucleotide synthase (single GDP), encoded by G_PROKKA_02107.
- Bis-molybdopterin mono-guanine dinucleotide + GTP + H+ -> Bis-molybdopterin guanine dinucleotide + Diphosphate in the cytosol. Bis-molybdopterin guanine dinucleotide synthase, encoded by G_PROKKA_02107.
- 2 H+ + Molybdate + Adenylated molybdopterin -> AMP + Cu2+ + H2O + Molybdenum cofactor in the cytosol. Molybdenum cofactor synthase, encoded by G_PROKKA_01369.
- 4 H+ + IscU with bound [2Fe-2S] cluster -> [2Fe-2S] iron-sulfur cluster + IscU scaffold protein in the cytosol. ISC [2Fe-2S] Transfer, encoded by G_PROKKA_00138 and G_PROKKA_00139.
- Dodecanoly-phosphate (n-C12:0) + H2O -> Dodecanoate (n-C12:0) + 2 H+ + Phosphate in the cytosol. Acylphosphatase (C12:0), no gene assigned.
- 2-Acyl-sn-glycero-3-phosphoethanolamine (n-C12:0) + ATP + Dodecanoate (n-C12:0) -> AMP + Phosphatidylethanolamine (didodecanoyl, n-C12:0) + Diphosphate in the cytosol. 2-acyl-glycerophospho-ethanolamine acyltransferase (n-C12:0), encoded by G_PROKKA_00352.
- 2-Acyl-sn-glycero-3-phosphoglycerol (n-C12:0) + ATP + Dodecanoate (n-C12:0) -> AMP + Phosphatidylglycerol (didodecanoyl, n-C12:0) + Diphosphate in the cytosol. 2-acyl-glycerophospho-glycerol acyltransferase (n-C12:0), encoded by G_PROKKA_00352.
- H+ + NADPH + Trans-Dodec-2-enoyl-[acyl-carrier protein] -> Dodecanoyl-ACP (n-C12:0ACP) + NADP+ in the cytosol. Enoyl-[acyl-carrier-protein] reductase (NADPH) (n-C12:0) (EC 2.3.1.86), encoded by G_PROKKA_00238.
- H2O + Tetradecanoyl-phosphate (n-C14:0) -> 2 H+ + Phosphate + Tetradecanoate (n-C14:0) in the cytosol. Acylphosphatase (C14:0), no gene assigned.
- 2-Acyl-sn-glycero-3-phosphoethanolamine (n-C14:0) + ATP + Tetradecanoate (n-C14:0) -> AMP + Phosphatidylethanolamine (ditetradecanoyl, n-C14:0) + Diphosphate in the cytosol. 2-acyl-glycerophospho-ethanolamine acyltransferase (n-C14:0), encoded by G_PROKKA_00352.
- 2-Acyl-sn-glycero-3-phosphoglycerol (n-C14:0) + ATP + Tetradecanoate (n-C14:0) -> AMP + Phosphatidylglycerol (ditetradecanoyl, n-C14:0) + Diphosphate in the cytosol. 2-acyl-glycerophospho-glycerol acyltransferase (n-C14:0), encoded by G_PROKKA_00352.
- ATP + CoA + Tetradecanoate (n-C14:0) -> AMP + Diphosphate + Tetradecanoyl-CoA (n-C14:0CoA) in the cytosol. Fatty acid  CoA ligase  tetradecanoate, encoded by G_PROKKA_01183 or G_PROKKA_01557 or G_PROKKA_01687.
- H2O + Tetradecanoyl-CoA (n-C14:0CoA) -> CoA + H+ + Tetradecanoate (n-C14:0) in the cytosol. Fatty-acid-CoA thioesterase (tetradecanoate) (EC 3.1.2.2), encoded by G_PROKKA_00824 or G_PROKKA_01387.
- ATP + 7 CoA + 6 FAD + 6 H2O + 6 NAD+ + Tetradecanoate (n-C14:0) -> 7 Acetyl-CoA + AMP + 6 FADH2 + 6 H+ + 6 NADH + Diphosphate in the cytosol. Fatty acid oxidation (tetradecanoate), encoded by (G_PROKKA_00946 and G_PROKKA_01703) or (G_PROKKA_01922 and G_PROKKA_01923).
- H+ + NADPH + Trans-Tetradec-2-enoyl-[acyl-carrier protein] -> Myristoyl-ACP (n-C14:0ACP) + NADP+ in the cytosol. Enoyl-[acyl-carrier-protein] reductase (NADPH) (n-C14:0) (EC 2.3.1.86), encoded by G_PROKKA_00238.
- H2O + 1,2-dioctadecanoyl-sn-glycerol 3-phosphate -> 1,2-Diacyl-sn-glycerol (dioctadecanoyl, n-C18:0) + Phosphate in the cytosol. Phosphatidate phosphatase (n-C18:0), no gene assigned.
- 1,2-Diacyl-sn-glycerol (dioctadecanoyl, n-C18:0) + ATP -> ADP + H+ + 1,2-dioctadecanoyl-sn-glycerol 3-phosphate in the cytosol. Diacylglycerol kinase (n-C18:0), encoded by G_PROKKA_01723.
- Glycerol 3-phosphate + Hexadecanoyl-phosphate (n-C16:1) -> 1-hexadec-9-enoyl-sn-glycerol 3-phosphate + H+ + Phosphate in the cytosol. Acyl-phosphate:glycerol-3-phosphate acyltransferase (C16:1), no gene assigned.
- Glycerol 3-phosphate + Hexadecanoyl-phosphate (n-C16:0) -> 1-hexadecanoyl-sn-glycerol 3-phosphate + H+ + Phosphate in the cytosol. Acyl-phosphate:glycerol-3-phosphate acyltransferase (C16:0), no gene assigned.
- Glycerol 3-phosphate + Octadecanoyl-phosphate (n-C18:1) -> 1-octadec-11-enoyl-sn-glycerol 3-phosphate + H+ + Phosphate in the cytosol. Acyl-phosphate:glycerol-3-phosphate acyltransferase (C18:1), no gene assigned.
- H+ + NADPH + Trans-3-cis-11-vacceoyl-[acyl-carrier protein] -> NADP+ + Cis-octadec-11-enoyl-[acyl-carrier protein] (n-C18:1) in the cytosol. Enoyl-[acyl-carrier-protein] reductase (NADPH) (n-C18:1) (EC 1.3.1.10), encoded by G_PROKKA_00238.
- H+ + NADPH + Trans-3-cis-9-palmitoleoyl-[acyl-carrier protein] -> Cis-hexadec-9-enoyl-[acyl-carrier protein] (n-C16:1) + NADP+ in the cytosol. Enoyl-[acyl-carrier-protein] reductase (NADPH) (n-C16:1) (EC 1.3.1.10), encoded by G_PROKKA_00238.
- Glycerol 3-phosphate + Octadecanoyl-phosphate (n-C18:0) -> 1-octadecanoyl-sn-glycerol 3-phosphate + H+ + Phosphate in the cytosol. Acyl-phosphate:glycerol-3-phosphate acyltransferase (C18:0), no gene assigned.
- H+ + NADPH + Trans-octadec-2-enoyl-[acyl-carrier protein] -> NADP+ + Octadecanoyl-ACP (n-C18:0ACP) in the cytosol. Enoyl-[acyl-carrier-protein] reductase (NADPH) (n-C18:0) (EC 1.3.1.10), encoded by G_PROKKA_00238.
- H+ + NADPH + Trans-Hexadec-2-enoyl-[acyl-carrier protein] -> NADP+ + Palmitoyl-ACP (n-C16:0ACP) in the cytosol. Enoyl-[acyl-carrier-protein] reductase (NADPH) (n-C16:0) (EC 1.3.1.10), encoded by G_PROKKA_00238.
- (R)-Hydroxyoctanoyl-CoA + Medium-chain length Polyhydroxyalkanoate growing. -> CoA + C8:0-Medium-chain length Polyhydroxyalkanoate. in the cytosol. PHAPC80, encoded by G_PROKKA_01221.
- CoA + C8:0-Medium-chain length Polyhydroxyalkanoate. -> (R)-Hydroxyoctanoyl-CoA + Medium-chain length Polyhydroxyalkanoate growing. in the cytosol. DPHAPC80, encoded by G_PROKKA_00150.
- 3-Oxooctanoyl-CoA + H+ + NADPH <-> NADP+ + (R)-Hydroxyoctanoyl-CoA in the cytosol. 3R  3 Hydroxyacyl CoANADP oxidoreductase (EC 1.1.1.36), encoded by G_PROKKA_01694.
- (R)-Hydroxydecanoyl-CoA + Medium-chain length Polyhydroxyalkanoate growing. -> CoA + C10:0-Medium-chain length Polyhydroxyalkanoate. in the cytosol. PHAPC100, encoded by G_PROKKA_01221.
- CoA + C10:0-Medium-chain length Polyhydroxyalkanoate. -> (R)-Hydroxydecanoyl-CoA + Medium-chain length Polyhydroxyalkanoate growing. in the cytosol. DPHAPC100, encoded by G_PROKKA_00150.
- 3-Oxodecanoyl-CoA + H+ + NADPH <-> NADP+ + (R)-Hydroxydecanoyl-CoA in the cytosol. 3R  3 Hydroxyacyl CoANADP oxidoreductase (EC 1.1.1.36), encoded by G_PROKKA_01694.
- (R)-3-Hydroxydodecanoyl-CoA + Medium-chain length Polyhydroxyalkanoate growing. -> CoA + C12:0-Medium-chain length Polyhydroxyalkanoate. in the cytosol. PHAPC120, encoded by G_PROKKA_01221.
- CoA + C12:0-Medium-chain length Polyhydroxyalkanoate. -> (R)-3-Hydroxydodecanoyl-CoA + Medium-chain length Polyhydroxyalkanoate growing. in the cytosol. DPHAPC120, encoded by G_PROKKA_00150.
- 3-Oxododecanoyl-CoA + H+ + NADPH <-> NADP+ + (R)-3-Hydroxydodecanoyl-CoA in the cytosol. R  Hydroxyacyl CoANADP oxidoreductase, encoded by G_PROKKA_01694.
- (R)-Hydroxydodecanoyl-5-en-CoA + Medium-chain length Polyhydroxyalkanoate growing. -> CoA + C12:1-Medium-chain length Polyhydroxyalkanoate. in the cytosol. PHAPC121, encoded by G_PROKKA_01221.
- CoA + C12:1-Medium-chain length Polyhydroxyalkanoate. -> (R)-Hydroxydodecanoyl-5-en-CoA + Medium-chain length Polyhydroxyalkanoate growing. in the cytosol. DPHAPC121, encoded by G_PROKKA_00150.
- (R)-3-hydroxytetradecanoyl-coa + Medium-chain length Polyhydroxyalkanoate growing. -> CoA + C14:0-Medium-chain length Polyhydroxyalkanoate. in the cytosol. PHAPC140, encoded by G_PROKKA_01221.
- CoA + C14:0-Medium-chain length Polyhydroxyalkanoate. -> (R)-3-hydroxytetradecanoyl-coa + Medium-chain length Polyhydroxyalkanoate growing. in the cytosol. DPHAPC140, encoded by G_PROKKA_00150.
- 3-Oxotetradecanoyl-CoA + H+ + NADPH <-> NADP+ + (R)-3-hydroxytetradecanoyl-coa in the cytosol. 3R  3 Hydroxyacyl CoANADP oxidoreductase (EC 1.1.1.36), encoded by G_PROKKA_01694.
- (R)-3-hydroxy-cis-myristol-7-eoyl-CoA + Medium-chain length Polyhydroxyalkanoate growing. -> CoA + C14:1-Medium-chain length Polyhydroxyalkanoate. in the cytosol. PHAPC141, encoded by G_PROKKA_01221.
- CoA + C14:1-Medium-chain length Polyhydroxyalkanoate. -> (R)-3-hydroxy-cis-myristol-7-eoyl-CoA + Medium-chain length Polyhydroxyalkanoate growing. in the cytosol. DPHAPC141, encoded by G_PROKKA_00150.
- (R)-Hydroxyhexanoyl-CoA + Medium-chain length Polyhydroxyalkanoate growing. -> CoA + C6:0-Medium-chain length Polyhydroxyalkanoate in the cytosol. PHAPC60, encoded by G_PROKKA_01221.
- CoA + C6:0-Medium-chain length Polyhydroxyalkanoate -> (R)-Hydroxyhexanoyl-CoA + Medium-chain length Polyhydroxyalkanoate growing. in the cytosol. DPHAPC60, encoded by G_PROKKA_00150.
- 3-Oxohexanoyl-CoA + H+ + NADPH <-> NADP+ + (R)-Hydroxyhexanoyl-CoA in the cytosol. 3R  3 Hydroxyacyl CoANADP oxidoreductase (EC 1.1.1.36), encoded by G_PROKKA_01694.
- (R)-3-Hydroxydecanoyl-[acyl-carrier protein] -> H2O + Trans-Dec-2-enoyl-[acyl-carrier protein] in the cytosol. 3-hydroxyacyl-[acyl-carrier-protein] dehydratase (n-C10:0) (EC 4.2.1.59), encoded by G_PROKKA_00038.
- H+ + NADH + Trans-Dec-2-enoyl-[acyl-carrier protein] -> Decanoyl-ACP (n-C10:0ACP) + NAD+ in the cytosol. Enoyl-[acyl-carrier-protein] reductase (NADH) (n-C10:0) (EC 2.3.1.-), encoded by G_PROKKA_00238 or G_PROKKA_00240.
- H+ + NADPH + Trans-Dec-2-enoyl-[acyl-carrier protein] -> Decanoyl-ACP (n-C10:0ACP) + NADP+ in the cytosol. Enoyl-[acyl-carrier-protein] reductase (NADPH) (n-C10:0) (EC 2.3.1.86), encoded by G_PROKKA_00238.
- Trans-Dec-2-enoyl-[acyl-carrier protein] <-> Cis-dec-3-enoyl-[acyl-carrier protein] (n-C10:1) in the cytosol. Trans-2-decenoyl-ACP isomerase, no gene assigned.
- Cis-dec-3-enoyl-[acyl-carrier protein] (n-C10:1) + H+ + Malonyl-[acyl-carrier protein] -> 3-oxo-cis-dodec-5-enoyl-[acyl-carrier protein] + Acyl carrier protein + CO2 in the cytosol. 3-oxoacyl-[acyl-carrier-protein] synthase (n-C12:1) (EC 2.3.1.41), encoded by G_PROKKA_00466 or G_PROKKA_01729.
- 3-oxo-cis-dodec-5-enoyl-[acyl-carrier protein] + H+ + NADPH -> (R)-3-hydroxy-cis-dodec-5-enoyl-[acyl-carrier protein] + NADP+ in the cytosol. 3-oxoacyl-[acyl-carrier-protein] reductase (n-C12:1) (EC 1.1.1.100), encoded by G_PROKKA_00310 or G_PROKKA_00462 or G_PROKKA_01694.
- (R)-3-hydroxy-cis-dodec-5-enoyl-[acyl-carrier protein] -> H2O + Trans-3-cis-5-dodecenoyl-[acyl-carrier protein] in the cytosol. 3-hydroxyacyl-[acyl-carrier-protein] dehydratase (n-C12:1) (EC 4.2.1.61), encoded by G_PROKKA_00038.
- H+ + NADH + Trans-3-cis-5-dodecenoyl-[acyl-carrier protein] -> Cis-dodec-5-enoyl-[acyl-carrier protein] (n-C12:1) + NAD+ in the cytosol. Enoyl-[acyl-carrier-protein] reductase (NADH) (n-C12:1) (EC 1.3.1.9), encoded by G_PROKKA_00238 or G_PROKKA_00240.
- Cis-dodec-5-enoyl-[acyl-carrier protein] (n-C12:1) + H+ + Malonyl-[acyl-carrier protein] -> 3-oxo-cis-myristol-7-eoyl-[acyl-carrier protein] + Acyl carrier protein + CO2 in the cytosol. 3-oxoacyl-[acyl-carrier-protein] synthase (n-C14:1) (EC 2.3.1.41), encoded by G_PROKKA_00466 or G_PROKKA_01729.
- 3-oxo-cis-myristol-7-eoyl-[acyl-carrier protein] + H+ + NADPH -> (R)-3-hydroxy-cis-myristol-7-eoyl-[acyl-carrier protein] + NADP+ in the cytosol. 3-oxoacyl-[acyl-carrier-protein] reductase (n-C14:1) (EC 1.1.1.100), encoded by G_PROKKA_00310 or G_PROKKA_00462 or G_PROKKA_01694.
- (R)-3-hydroxy-cis-myristol-7-eoyl-[acyl-carrier protein] -> H2O + Trans-3-cis-7-myristoleoyl-[acyl-carrier protein] in the cytosol. 3-hydroxyacyl-[acyl-carrier-protein] dehydratase (n-C14:1) (EC 4.2.1.61), encoded by G_PROKKA_00038.
- H+ + NADH + Trans-3-cis-7-myristoleoyl-[acyl-carrier protein] -> NAD+ + Cis-tetradec-7-enoyl-[acyl-carrier protein] (n-C14:1) in the cytosol. Enoyl-[acyl-carrier-protein] reductase (NADH) (n-C14:1) (EC 1.3.1.9), encoded by G_PROKKA_00238 or G_PROKKA_00240.
- H+ + NADPH + Trans-3-cis-7-myristoleoyl-[acyl-carrier protein] -> NADP+ + Cis-tetradec-7-enoyl-[acyl-carrier protein] (n-C14:1) in the cytosol. Enoyl-[acyl-carrier-protein] reductase (NADPH) (n-C14:1) (EC 1.3.1.10), encoded by G_PROKKA_00238.
- H+ + NADPH + Trans-3-cis-5-dodecenoyl-[acyl-carrier protein] -> Cis-dodec-5-enoyl-[acyl-carrier protein] (n-C12:1) + NADP+ in the cytosol. Enoyl-[acyl-carrier-protein] reductase (NADPH) (n-C12:1) (EC 1.3.1.10), encoded by G_PROKKA_00238.
- H+ + Malonyl-[acyl-carrier protein] -> Acetyl-ACP + CO2 in the cytosol. Malonyl-ACP decarboxylase (EC 4.1.1.87), encoded by G_PROKKA_00466 or G_PROKKA_01729.
- H+ + NADPH + O2 + Palmitoyl-CoA (n-C16:0CoA) -> 2 H2O + Hexadecenoyl-CoA (n-C16:1CoA) + NADP+ in the cytosol. Palmitoyl CoA desaturase  n C160CoA   n C161CoA (EC 1.14.19.1), encoded by G_PROKKA_00867.
- H2O + Hexadecenoyl-CoA (n-C16:1CoA) -> CoA + H+ + Hexadecenoate (n-C16:1) in the cytosol. Fatty-acid-CoA thioesterase (hexadecenoate), encoded by G_PROKKA_00824 or G_PROKKA_01387.
- 2-Acyl-sn-glycero-3-phosphoethanolamine (n-C16:1) + ATP + Hexadecenoate (n-C16:1) -> AMP + Phosphatidylethanolamine (dihexadec-9enoyl, n-C16:1) + Diphosphate in the cytosol. 2-acyl-glycerophospho-ethanolamine acyltransferase (n-C16:1), encoded by G_PROKKA_00352.
- 2-Acyl-sn-glycero-3-phosphoglycerol (n-C16:1) + ATP + Hexadecenoate (n-C16:1) -> AMP + Phosphatidylglycerol (dihexadec-9-enoyl, n-C16:1) + Diphosphate in the cytosol. 2-acyl-glycerophospho-glycerol acyltransferase (n-C16:1), encoded by G_PROKKA_00352.
- ATP + CoA + Hexadecenoate (n-C16:1) -> AMP + Hexadecenoyl-CoA (n-C16:1CoA) + Diphosphate in the cytosol. Fatty acid  CoA ligase  hexadecenoate, encoded by G_PROKKA_01183 or G_PROKKA_01557 or G_PROKKA_01687.
- ATP + 8 CoA + 6 FAD + 7 H2O + Hexadecenoate (n-C16:1) + 7 NAD+ -> 8 Acetyl-CoA + AMP + 6 FADH2 + 7 H+ + 7 NADH + Diphosphate in the cytosol. FAO11, encoded by G_PROKKA_01922 and G_PROKKA_01923.
- H2O + Palmitoyl-CoA (n-C16:0CoA) -> CoA + H+ + Hexadecanoate (n-C16:0) in the cytosol. Fatty-acid-CoA thioesterase (hexadecanoate) (EC 3.1.2.22), encoded by G_PROKKA_00824 or G_PROKKA_01387.
- 2-Acyl-sn-glycero-3-phosphoethanolamine (n-C16:0) + ATP + Hexadecanoate (n-C16:0) -> AMP + Phosphatidylethanolamine (dihexadecanoyl, n-C16:0) + Diphosphate in the cytosol. 2-acyl-glycerophospho-ethanolamine acyltransferase (n-C16:0) (EC 2.3.1.40), encoded by G_PROKKA_00352.
- 2-Acyl-sn-glycero-3-phosphoglycerol (n-C16:0) + ATP + Hexadecanoate (n-C16:0) -> AMP + Phosphatidylglycerol (dihexadecanoyl, n-C16:0) + Diphosphate in the cytosol. 2-acyl-glycerophospho-glycerol acyltransferase (n-C16:0), encoded by G_PROKKA_00352.
- ATP + CoA + Hexadecanoate (n-C16:0) -> AMP + Palmitoyl-CoA (n-C16:0CoA) + Diphosphate in the cytosol. Fatty acid  CoA ligase  hexadecanoate (EC 6.2.1.3), encoded by G_PROKKA_01183 or G_PROKKA_01557 or G_PROKKA_01687.
- ATP + 8 CoA + 7 FAD + 7 H2O + Hexadecanoate (n-C16:0) + 7 NAD+ -> 8 Acetyl-CoA + AMP + 7 FADH2 + 7 H+ + 7 NADH + Diphosphate in the cytosol. Fatty acid oxidation (n-C16:0), encoded by (G_PROKKA_00946 and G_PROKKA_01703) or (G_PROKKA_01922 and G_PROKKA_01923).
- Dodecanoyl-CoA (n-C12:0CoA) + FAD -> Trans-Dodec-2-enoyl-CoA + FADH2 in the cytosol. Acyl-CoA dehydrogenase (dodecanoyl-CoA) (EC 1.3.99.3), encoded by G_PROKKA_00005 or G_PROKKA_00764.
- (S)-3-Hydroxydodecanoyl-CoA <-> Trans-Dodec-2-enoyl-CoA + H2O in the cytosol. 3-hydroxyacyl-CoA dehydratase (3-hydroxydodecanoyl-CoA) (EC 4.2.1.74), encoded by G_PROKKA_00006 or G_PROKKA_00945 or G_PROKKA_01171 or G_PROKKA_01944.
- Dodecanoyl-CoA (n-C12:0CoA) + H2O -> CoA + Dodecanoate (n-C12:0) + H+ in the cytosol. Fatty-acid-CoA thioesterase (dodecanoate) (EC 3.1.2.2), encoded by G_PROKKA_01387.
- Decanoyl-CoA (n-C10:0CoA) + H2O -> CoA + Decanoate (n-C10:0) + H+ in the cytosol. Fatty-acid-CoA thioesterase (decanoate) (EC 3.1.2.2), encoded by G_PROKKA_01387.
- 3-Oxododecanoyl-CoA + H+ + NADH <-> (S)-3-Hydroxydodecanoyl-CoA + NAD+ in the cytosol. 3-hydroxyacyl-CoA dehydrogenase (3-oxododecanoyl-CoA) (EC 1.1.1.35), encoded by G_PROKKA_01944.
- (S)-3-Hydroxydodecanoyl-CoA <-> H2O + Trans Dodec 2 enoyl CoA in the cytosol. 3 hydroxyacyl CoA dehydratase  3 hydroxydodecanoyl CoA, encoded by G_PROKKA_00006.
- NAD+ + Dodecanoyl CoA n C120CoA <-> H+ + NADH + Trans Dodec 2 enoyl CoA in the cytosol. Acyl CoA dehydrogenase  dodecanoyl CoA, encoded by G_PROKKA_00005.
- (S)-3-Hydroxydodecanoyl-CoA + NAD+ -> 3-Oxododecanoyl-CoA + H+ + NADH in the cytosol. 3-hydroxyacyl-CoA dehydrogenase (3-oxododecanoyl-CoA) (EC 1.1.1.35), encoded by G_PROKKA_00455 or G_PROKKA_00945 or G_PROKKA_01855 or G_PROKKA_01944.
- 3-Oxododecanoyl-CoA + CoA -> Acetyl-CoA + Decanoyl-CoA (n-C10:0CoA) in the cytosol. 3-ketoacyl-CoA thiolase (EC 2.3.1.9), encoded by G_PROKKA_00311 or G_PROKKA_00946.
- H2O + Octanoyl-CoA (n-C8:0CoA) -> CoA + H+ + Octanoate (n-C8:0) in the cytosol. Fatty-acid-CoA thioesterase (octanoate), encoded by G_PROKKA_01387.
- (S)-3-Hydroxyhexanoyl-CoA + NAD+ -> 3-Oxohexanoyl-CoA + H+ + NADH in the cytosol. 3-hydroxyacyl-CoA dehydrogenase (3-oxohexanoyl-CoA) (EC 1.1.1.35), encoded by G_PROKKA_00455 or G_PROKKA_00945 or G_PROKKA_01855 or G_PROKKA_01944.
- 3-Oxohexanoyl-CoA + CoA -> Acetyl-CoA + Butanoyl-CoA in the cytosol. 3-ketoacyl-CoA thiolase (EC 2.3.1.9), encoded by G_PROKKA_00311 or G_PROKKA_00946 or G_PROKKA_00952.
- (S)-3-Hydroxybutanoyl-CoA + NAD+ -> Acetoacetyl-CoA + H+ + NADH in the cytosol. 3-hydroxyacyl-CoA dehydrogenase (acetoacetyl-CoA) (EC 1.1.1.35), encoded by G_PROKKA_00455 or G_PROKKA_00945 or G_PROKKA_01855 or G_PROKKA_01944.
- H2O + NAD+ + N2-Succinyl-L-glutamate 5-semialdehyde -> 2 H+ + NADH + N2-Succinyl-L-glutamate in the cytosol. Succinylglutamic semialdehyde dehydrogenase (EC 1.2.1.71), no gene assigned.
- H2O + N2-Succinyl-L-glutamate -> L-Glutamate + Succinate in the cytosol. Succinylglutamate desuccinylase (EC 3.5.1.96), no gene assigned.
- H+ + Ornithine -> CO2 + Putrescine in the cytosol. Ornithine Decarboxylase (EC 4.1.1.17), encoded by G_PROKKA_00549.
- 2-Hydroxyhepta-2-4-dienedioate <-> 2-Oxohept-3-ene-1,7-dioate in the cytosol. 2-hydroxyhepta-2,4-diene-1,7-dioate isomerase, encoded by G_PROKKA_01175.